Pathway figure: Proposed two-compartment scheme for biosynthesis of the mannopeptimycins
Paper: Biosynthetic Pathway for Mannopeptimycins, Lipoglycopeptide Antibiotics Active against Drug-Resistant Gram-Positive Pathogens. Nathan A. Magarvey, et al. Antimicrob Agents Chemother. 2006 Jun;50(6):2167-2177. PMC1479125, F5

Caption: Proposed two-compartment scheme for biosynthesis of the mannopeptimycins. Structures and enzymes proposed to be membrane associated are shown in gray.
